A pathway curated in 69 organisms.

Members:
- Stearoyl-[acyl-carrier-protein] 9-desaturase, chloroplastic (EC 1.14.19.2), 13 proteins: octadecanoyl-[ACP] + 2 reduced [2Fe-2S]-[ferredoxin] + O2 + 2 H(+) = (9Z)-octadecenoyl-[ACP] + 2 oxidized [2Fe-2S]-[ferredoxin] + 2 H2O
- Cytochrome P450 1A1 (EC 1.14.14.1, 4.2.1.152), 12 proteins: an organic molecule + reduced [NADPH--hemoprotein reductase] + O2 = an alcohol + oxidized [NADPH--hemoprotein reductase] + H2O + H(+); estrone + reduced [NADPH--hemoprotein reductase] + O2 = 2-hydroxyestrone + oxidized [NADPH--hemoprotein reductase] + H2O + H(+); estrone + reduced [NADPH--hemoprotein reductase] + O2 = 4-hydroxyestrone + oxidized [NADPH--hemoprotein reductase] + H2O + H(+); estrone + reduced [NADPH--hemoprotein reductase] + O2 = 6alpha-hydroxyestrone + oxidized [NADPH--hemoprotein reductase] + H2O + H(+); estrone + reduced [NADPH--hemoprotein reductase] + O2 = 15alpha-hydroxyestrone + oxidized [NADPH--hemoprotein reductase] + H2O + H(+); estrone + reduced [NADPH--hemoprotein reductase] + O2 = 16alpha-hydroxyestrone + oxidized [NADPH--hemoprotein reductase] + H2O + H(+); 17beta-estradiol + reduced [NADPH--hemoprotein reductase] + O2 = 2-hydroxy-17beta-estradiol + oxidized [NADPH--hemoprotein reductase] + H2O + H(+); 17beta-estradiol + reduced [NADPH--hemoprotein reductase] + O2 = 4-hydroxy-17beta-estradiol + oxidized [NADPH--hemoprotein reductase] + H2O + H(+); 17beta-estradiol + reduced [NADPH--hemoprotein reductase] + O2 = 6alpha-hydroxy-17beta-estradiol + oxidized [NADPH--hemoprotein reductase] + H2O + H(+); 17beta-estradiol + reduced [NADPH--hemoprotein reductase] + O2 = 7alpha-hydroxy-17beta-estradiol + oxidized [NADPH--hemoprotein reductase] + H2O + H(+); 17beta-estradiol + reduced [NADPH--hemoprotein reductase] + O2 = 15alpha-hydroxy-17beta-estradiol + oxidized [NADPH--hemoprotein reductase] + H2O + H(+); (5Z,8Z,11Z)-eicosatrienoate + reduced [NADPH--hemoprotein reductase] + O2 = 19-hydroxy-(5Z,8Z,11Z)-eicosatrienoate + oxidized [NADPH--hemoprotein reductase] + H2O + H(+); (5Z,8Z,11Z,14Z)-eicosatetraenoate + reduced [NADPH--hemoprotein reductase] + O2 = 16-hydroxy-(5Z,8Z,11Z,14Z)-eicosatetraenoate + oxidized [NADPH--hemoprotein reductase] + H2O + H(+); (5Z,8Z,11Z,14Z)-eicosatetraenoate + reduced [NADPH--hemoprotein reductase] + O2 = 17-hydroxy-(5Z,8Z,11Z,14Z)-eicosatetraenoate + oxidized [NADPH--hemoprotein reductase] + H2O + H(+); (5Z,8Z,11Z,14Z)-eicosatetraenoate + reduced [NADPH--hemoprotein reductase] + O2 = 18-hydroxy-(5Z,8Z,11Z,14Z)-eicosatetraenoate + oxidized [NADPH--hemoprotein reductase] + H2O + H(+); (5Z,8Z,11Z,14Z)-eicosatetraenoate + reduced [NADPH--hemoprotein reductase] + O2 = 19-hydroxy-(5Z,8Z,11Z,14Z)-eicosatetraenoate + oxidized [NADPH--hemoprotein reductase] + H2O + H(+); (5Z,8Z,11Z,14Z,17Z)-eicosapentaenoate + reduced [NADPH--hemoprotein reductase] + O2 = 19-hydroxy-(5Z,8Z,11Z,14Z,17Z)-eicosapentaenoate + oxidized [NADPH--hemoprotein reductase] + H2O + H(+); (5Z,8Z,11Z,14Z)-eicosatetraenoate + reduced [NADPH--hemoprotein reductase] + O2 = (8R,9S)-epoxy-(5Z,11Z,14Z)-eicosatrienoate + oxidized [NADPH--hemoprotein reductase] + H2O + H(+); (5Z,8Z,11Z,14Z)-eicosatetraenoate + reduced [NADPH--hemoprotein reductase] + O2 = (11R,12S)-epoxy-(5Z,8Z,14Z)-eicosatrienoate + oxidized [NADPH--hemoprotein reductase] + H2O + H(+); (5Z,8Z,11Z,14Z)-eicosatetraenoate + reduced [NADPH--hemoprotein reductase] + O2 = (14S,15R)-epoxy-(5Z,8Z,11Z)-eicosatrienoate + oxidized [NADPH--hemoprotein reductase] + H2O + H(+); (5Z,8Z,11Z,14Z)-eicosatetraenoate + reduced [NADPH--hemoprotein reductase] + O2 = (14R,15S)-epoxy-(5Z,8Z,11Z)-eicosatrienoate + oxidized [NADPH--hemoprotein reductase] + H2O + H(+); (5Z,8Z,11Z,14Z,17Z)-eicosapentaenoate + reduced [NADPH--hemoprotein reductase] + O2 = (17R,18S)-epoxy-(5Z,8Z,11Z,14Z)-eicosatetraenoate + oxidized [NADPH--hemoprotein reductase] + H2O + H(+); (4Z,7Z,10Z,13Z,16Z,19Z)-docosahexaenoate + reduced [NADPH--hemoprotein reductase] + O2 = (19S,20R)-epoxy-(4Z,7Z,10Z,13Z,16Z)-docosapentaenoate + oxidized [NADPH--hemoprotein reductase] + H2O + H(+); (4Z,7Z,10Z,13Z,16Z,19Z)-docosahexaenoate + reduced [NADPH--hemoprotein reductase] + O2 = (19R,20S)-epoxy-(4Z,7Z,10Z,13Z,16Z)-docosapentaenoate + oxidized [NADPH--hemoprotein reductase] + H2O + H(+); all-trans-retinol + reduced [NADPH--hemoprotein reductase] + O2 = all-trans-retinal + oxidized [NADPH--hemoprotein reductase] + 2 H2O + H(+); all-trans-retinal + reduced [NADPH--hemoprotein reductase] + O2 = all-trans-retinoate + oxidized [NADPH--hemoprotein reductase] + H2O + 2 H(+); (13S)-hydroperoxy-(9Z,11E)-octadecadienoate = 13-oxo-(9Z,11E)-octadecadienoate + H2O; (12S)-hydroperoxy-(5Z,8Z,10E,14Z)-eicosatetraenoate = 12-oxo-(5Z,8Z,10E,14Z)-eicosatetraenoate + H2O; (15S)-hydroperoxy-(5Z,8Z,11Z,13E)-eicosatetraenoate = 15-oxo-(5Z,8Z,11Z,13E)-eicosatetraenoate + H2O; (5S)-hydroperoxy-(6E,8Z,11Z,14Z)-eicosatetraenoate = 5-oxo-(6E,8Z,11Z,14Z)-eicosatetraenoate + H2O
- Cytochrome P450 2E1 (EC 1.14.14.1, 1.14.13.n7), 10 proteins: an organic molecule + reduced [NADPH--hemoprotein reductase] + O2 = an alcohol + oxidized [NADPH--hemoprotein reductase] + H2O + H(+); (5Z,8Z,11Z)-eicosatrienoate + reduced [NADPH--hemoprotein reductase] + O2 = 19-hydroxy-(5Z,8Z,11Z)-eicosatrienoate + oxidized [NADPH--hemoprotein reductase] + H2O + H(+); (5Z,8Z,11Z,14Z,17Z)-eicosapentaenoate + reduced [NADPH--hemoprotein reductase] + O2 = 19-hydroxy-(5Z,8Z,11Z,14Z,17Z)-eicosapentaenoate + oxidized [NADPH--hemoprotein reductase] + H2O + H(+); (4Z,7Z,10Z,13Z,16Z,19Z)-docosahexaenoate + reduced [NADPH--hemoprotein reductase] + O2 = 21-hydroxy-(4Z,7Z,10Z,13Z,16Z,19Z)-docosahexaenoate + oxidized [NADPH--hemoprotein reductase] + H2O + H(+); dodecanoate + reduced [NADPH--hemoprotein reductase] + O2 = 11-hydroxydodecanoate + oxidized [NADPH--hemoprotein reductase] + H2O + H(+); tetradecanoate + reduced [NADPH--hemoprotein reductase] + O2 = 13-hydroxytetradecanoate + oxidized [NADPH--hemoprotein reductase] + H2O + H(+); 4-nitrophenol + NADPH + O2 + H(+) = 4-nitrocatechol + NADP(+) + H2O
- N-acylethanolamine-hydrolyzing acid amidase (EC 3.5.1.60, 3.5.1.23), 5 proteins: N-hexadecanoylethanolamine + H2O = ethanolamine + hexadecanoate; an N-(long-chain fatty acyl)ethanolamine + H2O = a long-chain fatty acid + ethanolamine; N-dodecanoylethanolamine + H2O = dodecanoate + ethanolamine; N-tetradecanoylethanolamine + H2O = tetradecanoate + ethanolamine; an N-acylsphing-4-enine + H2O = sphing-4-enine + a fatty acid; N-hexadecanoylsphing-4-enine + H2O = sphing-4-enine + hexadecanoate; N-dodecanoylsphing-4-enine + H2O = dodecanoate + sphing-4-enine
- N-fatty-acyl-amino acid synthase/hydrolase PM20D1 (EC 3.5.1.114, 3.5.1.14), 5 proteins: an N-acyl-L-amino acid + H2O = an L-alpha-amino acid + a carboxylate; an N-acyl-aromatic L-alpha-amino acid + H2O = an aromatic L-alpha-amino acid + a carboxylate; N-(5Z,8Z,11Z,14Z)-eicosatetraenoyl-glycine + H2O = (5Z,8Z,11Z,14Z)-eicosatetraenoate + glycine; N-hexadecanoyl-L-phenylalanine + H2O = hexadecanoate + L-phenylalanine; N-octadecanoyl-L-phenylalanine + H2O = octadecanoate + L-phenylalanine; N-(4Z,7Z,10Z,13Z,16Z,19Z-docosahexaenoyl)-L-phenylalanine + H2O = (4Z,7Z,10Z,13Z,16Z,19Z)-docosahexaenoate + L-phenylalanine; N-(9Z-octadecenoyl)-L-asparagine + H2O = L-asparagine + (9Z)-octadecenoate; (9Z)-octadecenoate + glycine = N-(9Z-octadecenoyl)glycine + H2O; N-(9Z-octadecenoyl)-L-lysine + H2O = L-lysine + (9Z)-octadecenoate; N-(9Z-octadecenoyl)-L-methionine + H2O = (9Z)-octadecenoate + L-methionine; N-(9Z-octadecenoyl)-L-serine + H2O = L-serine + (9Z)-octadecenoate; N-(9Z-octadecenoyl)-L-tryptophan + H2O = L-tryptophan + (9Z)-octadecenoate; N-(9Z-octadecenoyl)-L-tyrosine + H2O = L-tyrosine + (9Z)-octadecenoate; N-(9Z-octadecenoyl)-L-glutamine + H2O = L-glutamine + (9Z)-octadecenoate; N-(5Z,8Z,11Z,14Z-eicosatetraenoyl)-L-serine + H2O = (5Z,8Z,11Z,14Z)-eicosatetraenoate + L-serine; (5Z,8Z,11Z,14Z)-eicosatetraenoate + L-phenylalanine = N-(5Z,8Z,11Z,14Z-eicosatetraenoyl)-L-phenylalanine + H2O; N-(9Z-octadecenoyl)-L-leucine + H2O = L-leucine + (9Z)-octadecenoate; L-phenylalanine + (9Z)-octadecenoate = N-(9Z-octadecenoyl)-L-phenylalanine + H2O
- Cytochrome P450 4V2 (EC 1.14.14.79, 1.14.14.80), 4 proteins: dodecanoate + reduced [NADPH--hemoprotein reductase] + O2 = 12-hydroxydodecanoate + oxidized [NADPH--hemoprotein reductase] + H2O + H(+); tetradecanoate + reduced [NADPH--hemoprotein reductase] + O2 = 14-hydroxytetradecanoate + oxidized [NADPH--hemoprotein reductase] + H2O + H(+); hexadecanoate + reduced [NADPH--hemoprotein reductase] + O2 = 16-hydroxyhexadecanoate + oxidized [NADPH--hemoprotein reductase] + H2O + H(+); (5Z,8Z,11Z,14Z,17Z)-eicosapentaenoate + reduced [NADPH--hemoprotein reductase] + O2 = 20-hydroxy-(5Z,8Z,11Z,14Z,17Z)-eicosapentaenoate + oxidized [NADPH--hemoprotein reductase] + H2O + H(+); (4Z,7Z,10Z,13Z,16Z,19Z)-docosahexaenoate + reduced [NADPH--hemoprotein reductase] + O2 = 22-hydroxy-(4Z,7Z,10Z,13Z,16Z,19Z)-docosahexaenoate + oxidized [NADPH--hemoprotein reductase] + H2O + H(+)
- Fatty acid 2-hydroxylase (EC 1.14.18.-), 4 proteins: a 1,2-saturated fatty acid + 2 Fe(II)-[cytochrome b5] + O2 + 2 H(+) = a (R)-2-hydroxy fatty acid + 2 Fe(III)-[cytochrome b5] + H2O; hexadecanoate + 2 Fe(II)-[cytochrome b5] + O2 + 2 H(+) = (R)-2-hydroxyhexadecanoate + 2 Fe(III)-[cytochrome b5] + H2O; octadecanoate + 2 Fe(II)-[cytochrome b5] + O2 + 2 H(+) = (R)-2-hydroxyoctadecanoate + 2 Fe(III)-[cytochrome b5] + H2O; docosanoate + 2 Fe(II)-[cytochrome b5] + O2 + 2 H(+) = 2-hydroxydocosanoate + 2 Fe(III)-[cytochrome b5] + H2O; tetracosanoate + 2 Fe(II)-[cytochrome b5] + O2 + 2 H(+) = (R)-2-hydroxytetracosanoate + 2 Fe(III)-[cytochrome b5] + H2O
- Phytanoyl-CoA dioxygenase, peroxisomal (EC 1.14.11.18), 4 proteins: phytanoyl-CoA + 2-oxoglutarate + O2 = 2-hydroxyphytanoyl-CoA + succinate + CO2; 3-methylhexadecanoyl-CoA + 2-oxoglutarate + O2 = 2-hydroxy-3-methylhexadecanoyl-CoA + succinate + CO2; hexadecanoyl-CoA + 2-oxoglutarate + O2 = 2-hydroxyhexadecanoyl-CoA + succinate + CO2; octanoyl-CoA + 2-oxoglutarate + O2 = 2-hydroxyoctanoyl-CoA + succinate + CO2; decanoyl-CoA + 2-oxoglutarate + O2 = 2-hydroxydecanoyl-CoA + succinate + CO2; 3-methylbutanoyl-CoA + 2-oxoglutarate + O2 = 2-hydroxy-3-methylbutanoyl-CoA + succinate + CO2; heptadecanoyl-CoA + 2-oxoglutarate + O2 = 2-hydroxyheptadecanoyl-CoA + succinate + CO2; eicosanoyl-CoA + 2-oxoglutarate + O2 = 2-hydroxyeicosanoyl-CoA + succinate + CO2; octadecanoyl-CoA + 2-oxoglutarate + O2 = 2-hydroxyoctadecanoyl-CoA + succinate + CO2; dodecanoyl-CoA + 2-oxoglutarate + O2 = 2-hydroxydodecanoyl-CoA + succinate + CO2; tetradecanoyl-CoA + 2-oxoglutarate + O2 = 2-hydroxytetradecanoyl-CoA + succinate + CO2; hexanoyl-CoA + 2-oxoglutarate + O2 = 2-hydroxyhexanoyl-CoA + succinate + CO2; butanoyl-CoA + 2-oxoglutarate + O2 = 2-hydroxybutanoyl-CoA + succinate + CO2; 3-methylnonanoyl-CoA + 2-oxoglutarate + O2 = 2-hydroxy-3-methylnonanoyl-CoA + succinate + CO2; 3-methylundecanoyl-CoA + 2-oxoglutarate + O2 = 2-hydroxy-3-methylundecanoyl-CoA + succinate + CO2; 3-methyldodecanoyl-CoA + 2-oxoglutarate + O2 = 2-hydroxy-3-methyldodecanoyl-CoA + succinate + CO2
- Stearoyl-[acyl-carrier-protein] 9-desaturase 1, chloroplastic (EC 1.14.19.2), 3 proteins: octadecanoyl-[ACP] + 2 reduced [2Fe-2S]-[ferredoxin] + O2 + 2 H(+) = (9Z)-octadecenoyl-[ACP] + 2 oxidized [2Fe-2S]-[ferredoxin] + 2 H2O
- Stearoyl-[acyl-carrier-protein] 9-desaturase 2, chloroplastic (EC 1.14.19.2), 3 proteins: octadecanoyl-[ACP] + 2 reduced [2Fe-2S]-[ferredoxin] + O2 + 2 H(+) = (9Z)-octadecenoyl-[ACP] + 2 oxidized [2Fe-2S]-[ferredoxin] + 2 H2O
- Stearoyl-[acyl-carrier-protein] 9-desaturase 5, chloroplastic (EC 1.14.19.2), 3 proteins: octadecanoyl-[ACP] + 2 reduced [2Fe-2S]-[ferredoxin] + O2 + 2 H(+) = (9Z)-octadecenoyl-[ACP] + 2 oxidized [2Fe-2S]-[ferredoxin] + 2 H2O
- Acetyl-CoA acetyltransferase, cytosolic (EC 2.3.1.9), 3 proteins: 2 acetyl-CoA = acetoacetyl-CoA + CoA
- Acetyl-coenzyme A thioesterase (EC 3.1.2.1), 3 proteins: acetyl-CoA + H2O = acetate + CoA + H(+); butanoyl-CoA + H2O = butanoate + CoA + H(+); hexanoyl-CoA + H2O = hexanoate + CoA + H(+)
- Acyl-coenzyme A thioesterase 2, mitochondrial (EC 3.1.2.2), 3 proteins: hexadecanoyl-CoA + H2O = hexadecanoate + CoA + H(+); tetradecanoyl-CoA + H2O = tetradecanoate + CoA + H(+); octadecanoyl-CoA + H2O = octadecanoate + CoA + H(+); eicosanoyl-CoA + H2O = eicosanoate + CoA + H(+); decanoyl-CoA + H2O = decanoate + CoA + H(+); dodecanoyl-CoA + H2O = dodecanoate + CoA + H(+); (9Z)-octadecenoyl-CoA + H2O = (9Z)-octadecenoate + CoA + H(+); (9Z)-hexadecenoyl-CoA + H2O = (9Z)-hexadecenoate + CoA + H(+); (9E)-octadecenoyl-CoA + H2O = (9E)-octadecenoate + CoA + H(+); (9Z,12Z)-octadecadienoyl-CoA + H2O = (9Z,12Z)-octadecadienoate + CoA + H(+)
- Acyl-coenzyme A thioesterase 9, mitochondrial (EC 3.1.2.-, 3.1.2.2), 3 proteins: butanoyl-CoA + H2O = butanoate + CoA + H(+); propanoyl-CoA + H2O = propanoate + CoA + H(+); hexadecanoyl-CoA + H2O = hexadecanoate + CoA + H(+); octanoyl-CoA + H2O = octanoate + CoA + H(+); decanoyl-CoA + H2O = decanoate + CoA + H(+); tetradecanoyl-CoA + H2O = tetradecanoate + CoA + H(+); 4,8-dimethylnonanoyl-CoA + H2O = 4,8-dimethylnonanoate + CoA + H(+); 3-methylbutanoyl-CoA + H2O = 3-methylbutanoate + CoA + H(+); 2-methylpropanoyl-CoA + H2O = 2-methylpropanoate + CoA + H(+)
- Alpha-methylacyl-CoA racemase (EC 5.1.99.4), 3 proteins: a (2S)-2-methylacyl-CoA = a (2R)-2-methylacyl-CoA; (25R)-3alpha,7alpha,12alpha-trihydroxy-5beta-cholestan-26-oyl-CoA = (25S)-3alpha,7alpha,12alpha-trihydroxy-5beta-cholestan-26-oyl-CoA; (2R,6)-dimethylheptanoyl-CoA = (2S,6)-dimethylheptanoyl-CoA; (2R)-pristanoyl-CoA = (2S)-pristanoyl-CoA
- Cytochrome P450 2D6 (EC 1.14.14.-), 3 proteins: (5Z,8Z,11Z,14Z)-eicosatetraenoate + reduced [NADPH--hemoprotein reductase] + O2 = (8R,9S)-epoxy-(5Z,11Z,14Z)-eicosatrienoate + oxidized [NADPH--hemoprotein reductase] + H2O + H(+); (5Z,8Z,11Z,14Z)-eicosatetraenoate + reduced [NADPH--hemoprotein reductase] + O2 = (11R,12S)-epoxy-(5Z,8Z,14Z)-eicosatrienoate + oxidized [NADPH--hemoprotein reductase] + H2O + H(+); (5Z,8Z,11Z,14Z)-eicosatetraenoate + reduced [NADPH--hemoprotein reductase] + O2 = (14S,15R)-epoxy-(5Z,8Z,11Z)-eicosatrienoate + oxidized [NADPH--hemoprotein reductase] + H2O + H(+); N-(5Z,8Z,11Z,14Z-eicosatetraenoyl)-ethanolamine + reduced [NADPH--hemoprotein reductase] + O2 = N-(8,9-epoxy-5Z,11Z,14Z-eicosatrienoyl)-ethanolamine + oxidized [NADPH--hemoprotein reductase] + H2O + H(+); N-(5Z,8Z,11Z,14Z-eicosatetraenoyl)-ethanolamine + reduced [NADPH--hemoprotein reductase] + O2 = N-(11,12-epoxy-5Z,8Z,14Z-eicosatrienoyl)-ethanolamine + oxidized [NADPH--hemoprotein reductase] + H2O + H(+); N-(5Z,8Z,11Z,14Z-eicosatetraenoyl)-ethanolamine + reduced [NADPH--hemoprotein reductase] + O2 = N-(14,15-epoxy-5Z,8Z,11Z-eicosatrienoyl)-ethanolamine + oxidized [NADPH--hemoprotein reductase] + H2O + H(+); N-(5Z,8Z,11Z,14Z-eicosatetraenoyl)-ethanolamine + reduced [NADPH--hemoprotein reductase] + O2 = N-(20-hydroxy-5Z,8Z,11Z,14Z-eicosatetraenoyl)-ethanolamine + oxidized [NADPH--hemoprotein reductase] + H2O + H(+); (5Z,8Z,11Z,14Z,17Z)-eicosapentaenoate + reduced [NADPH--hemoprotein reductase] + O2 = (17S,18R)-epoxy-(5Z,8Z,11Z,14Z)-eicosatetraenoate + oxidized [NADPH--hemoprotein reductase] + H2O + H(+); (4Z,7Z,10Z,13Z,16Z,19Z)-docosahexaenoate + reduced [NADPH--hemoprotein reductase] + O2 = (19R,20S)-epoxy-(4Z,7Z,10Z,13Z,16Z)-docosapentaenoate + oxidized [NADPH--hemoprotein reductase] + H2O + H(+); (4Z,7Z,10Z,13Z,16Z,19Z)-docosahexaenoate + reduced [NADPH--hemoprotein reductase] + O2 = (19S,20R)-epoxy-(4Z,7Z,10Z,13Z,16Z)-docosapentaenoate + oxidized [NADPH--hemoprotein reductase] + H2O + H(+); cholesterol + reduced [NADPH--hemoprotein reductase] + O2 = 25-hydroxycholesterol + oxidized [NADPH--hemoprotein reductase] + H2O + H(+); all-trans-retinol + reduced [NADPH--hemoprotein reductase] + O2 = all-trans-retinal + oxidized [NADPH--hemoprotein reductase] + 2 H2O + H(+)
- Fatty acid desaturase 6 (EC 1.14.19.-), 3 proteins
- 2-hydroxyacyl-CoA lyase 1 (EC 4.1.2.63), 3 proteins: a 2-hydroxy-3-methyl fatty acyl-CoA = a 2-methyl-branched fatty aldehyde + formyl-CoA; an (R)-2-hydroxy-long-chain-fatty acyl-CoA = a long-chain fatty aldehyde + formyl-CoA; 2-hydroxy-3-methylhexadecanoyl-CoA = 2-methylpentadecanal + formyl-CoA; 2-hydroxyoctadecanoyl-CoA = heptadecanal + formyl-CoA; 2-hydroxyphytanoyl-CoA = 2,6,10,14-tetramethylpentadecanal + formyl-CoA
- Plasmanylethanolamine desaturase 1 (EC 1.14.19.77), 3 proteins: a 1-(1,2-saturated alkyl)-2-acyl-sn-glycero-3-phosphoethanolamine + 2 Fe(II)-[cytochrome b5] + O2 + 2 H(+) = a 1-O-(1Z-alkenyl)-2-acyl-sn-glycero-3-phosphoethanolamine + 2 Fe(III)-[cytochrome b5] + 2 H2O; a 1-O-hexadecyl-2-acyl-sn-glycero-3-phosphoethanolamine + 2 Fe(II)-[cytochrome b5] + O2 + 2 H(+) = a 1-O-(1Z-hexadecenyl)-2-acyl-sn-glycero-3-phosphoethanolamine + 2 Fe(III)-[cytochrome b5] + 2 H2O; a 1-O-octadecyl-2-acyl-sn-glycero-3-phosphoethanolamine + 2 Fe(II)-[cytochrome b5] + O2 + 2 H(+) = a 1-O-(1Z-octadecenyl)-2-acyl-sn-glycero-3-phosphoethanolamine + 2 Fe(III)-[cytochrome b5] + 2 H2O; a 1-O-(9Z-octadecenyl)-2-acyl-sn-glycero-3-phosphoethanolamine + 2 Fe(II)-[cytochrome b5] + O2 + 2 H(+) = a 1-O-(1Z,9Z-octadecadienyl)-2-acyl-sn-glycero-3-phosphoethanolamine + 2 Fe(III)-[cytochrome b5] + 2 H2O
- 3-ketoacyl-CoA thiolase, peroxisomal (EC 2.3.1.16), 3 proteins: an acyl-CoA + acetyl-CoA = a 3-oxoacyl-CoA + CoA
- Acyl-coenzyme A thioesterase 1 (EC 3.1.2.-, 3.1.2.2), 3 proteins: hexadecanoyl-CoA + H2O = hexadecanoate + CoA + H(+); decanoyl-CoA + H2O = decanoate + CoA + H(+); dodecanoyl-CoA + H2O = dodecanoate + CoA + H(+); tetradecanoyl-CoA + H2O = tetradecanoate + CoA + H(+); octadecanoyl-CoA + H2O = octadecanoate + CoA + H(+); eicosanoyl-CoA + H2O = eicosanoate + CoA + H(+); (9Z)-octadecenoyl-CoA + H2O = (9Z)-octadecenoate + CoA + H(+); (9Z)-hexadecenoyl-CoA + H2O = (9Z)-hexadecenoate + CoA + H(+); (9E)-octadecenoyl-CoA + H2O = (9E)-octadecenoate + CoA + H(+)
- 2-Hydroxyacid oxidase 2 (EC 1.1.3.15), 3 proteins: a (2S)-2-hydroxycarboxylate + O2 = a 2-oxocarboxylate + H2O2; 2-hydroxyhexadecanoate + O2 = 2-oxohexadecanoate + H2O2; 2-hydroxyoctanoate + O2 = 2-oxooctanoate + H2O2
- Cytosolic acyl coenzyme A thioester hydrolase (EC 3.1.2.2), 3 proteins: a long-chain fatty acyl-CoA + H2O = a long-chain fatty acid + CoA + H(+); hexadecanoyl-CoA + H2O = hexadecanoate + CoA + H(+); dodecanoyl-CoA + H2O = dodecanoate + CoA + H(+); tetradecanoyl-CoA + H2O = tetradecanoate + CoA + H(+); decanoyl-CoA + H2O = decanoate + CoA + H(+); octanoyl-CoA + H2O = octanoate + CoA + H(+); octadecanoyl-CoA + H2O = octadecanoate + CoA + H(+); (9Z)-octadecenoyl-CoA + H2O = (9Z)-octadecenoate + CoA + H(+)
- Oleate hydratase (EC 4.2.1.53), 3 proteins: (R)-10-hydroxyoctadecanoate = (9Z)-octadecenoate + H2O
- Acyl-coenzyme A thioesterase 11 (EC 3.1.2.-, 3.1.2.2), 2 proteins: hexadecanoyl-CoA + H2O = hexadecanoate + CoA + H(+); tetradecanoyl-CoA + H2O = tetradecanoate + CoA + H(+); dodecanoyl-CoA + H2O = dodecanoate + CoA + H(+); butanoyl-CoA + H2O = butanoate + CoA + H(+)
- Acyl-coenzyme A thioesterase 6 (EC 3.1.2.-), 2 proteins: pristanoyl-CoA + H2O = 2,6,10,14-tetramethylpentadecanoate + CoA + H(+); phytanoyl-CoA + H2O = 3,7,11,15-tetramethylhexadecanoate + CoA + H(+)
- Cytochrome P450 2S1 (EC 1.14.14.-, 4.2.1.152, 5.3.99.5), 2 proteins: all-trans-retinoate + reduced [NADPH--hemoprotein reductase] + O2 = all-trans-5,6-epoxyretinoate + oxidized [NADPH--hemoprotein reductase] + H2O + H(+); all-trans-retinoate + reduced [NADPH--hemoprotein reductase] + O2 = all-trans-4-hydroxyretinoate + oxidized [NADPH--hemoprotein reductase] + H2O + H(+); (5S)-hydroperoxy-(6E,8Z,11Z,14Z)-eicosatetraenoate = 5-oxo-(6E,8Z,11Z,14Z)-eicosatetraenoate + H2O; (12S)-hydroperoxy-(5Z,8Z,10E,14Z)-eicosatetraenoate = 12-oxo-(5Z,8Z,10E,14Z)-eicosatetraenoate + H2O; (15S)-hydroperoxy-(5Z,8Z,11Z,13E)-eicosatetraenoate = 15-oxo-(5Z,8Z,11Z,13E)-eicosatetraenoate + H2O; prostaglandin H2 = thromboxane A2; prostaglandin H2 = (12S)-hydroxy-(5Z,8E,10E)-heptadecatrienoate + malonaldehyde; (13S)-hydroperoxy-(9Z,11E)-octadecadienoate = 13-oxo-(9Z,11E)-octadecadienoate + H2O
- NADPH oxidoreductase (EC 1.-.-.-), 2 proteins
- Putative acyl-[acyl-carrier-protein] desaturase DesA1 (EC 1.14.19.-), 2 proteins
- Putative acyl-[acyl-carrier-protein] desaturase DesA2 (EC 1.14.19.-), 2 proteins
- NADPH-dependent stearoyl-CoA 9-desaturase (EC 1.14.19.n4), 2 proteins: octadecanoyl-CoA + NADPH + O2 + H(+) = (9Z)-octadecenoyl-CoA + NADP(+) + 2 H2O
- Broad-specificity linear acyl-CoA dehydrogenase FadE5 (EC 1.3.8.8, 1.3.8.7, 1.3.8.1), 2 proteins: a long-chain 2,3-saturated fatty acyl-CoA + oxidized [electron-transfer flavoprotein] + H(+) = a long-chain (2E)-enoyl-CoA + reduced [electron-transfer flavoprotein]; a medium-chain 2,3-saturated fatty acyl-CoA + oxidized [electron-transfer flavoprotein] + H(+) = a medium-chain (2E)-enoyl-CoA + reduced [electron-transfer flavoprotein]; a short-chain 2,3-saturated fatty acyl-CoA + oxidized [electron-transfer flavoprotein] + H(+) = a short-chain (2E)-enoyl-CoA + reduced [electron-transfer flavoprotein]; octadecanoyl-CoA + oxidized [electron-transfer flavoprotein] + H(+) = (2E)-octadecenoyl-CoA + reduced [electron-transfer flavoprotein]; oxidized [electron-transfer flavoprotein] + hexadecanoyl-CoA + H(+) = (2E)-hexadecenoyl-CoA + reduced [electron-transfer flavoprotein]; dodecanoyl-CoA + oxidized [electron-transfer flavoprotein] + H(+) = (2E)-dodecenoyl-CoA + reduced [electron-transfer flavoprotein]; decanoyl-CoA + oxidized [electron-transfer flavoprotein] + H(+) = (2E)-decenoyl-CoA + reduced [electron-transfer flavoprotein]; hexanoyl-CoA + oxidized [electron-transfer flavoprotein] + H(+) = (2E)-hexenoyl-CoA + reduced [electron-transfer flavoprotein]; butanoyl-CoA + oxidized [electron-transfer flavoprotein] + H(+) = (2E)-butenoyl-CoA + reduced [electron-transfer flavoprotein]
- Peroxisomal (S)-2-hydroxy-acid oxidase GLO4 (EC 1.1.3.15), 2 proteins: a (2S)-2-hydroxycarboxylate + O2 = a 2-oxocarboxylate + H2O2
- Acyl-[acyl-carrier-protein] desaturase 3, chloroplastic (EC 1.14.19.-), 2 proteins
- Acyl-[acyl-carrier-protein] desaturase 6, chloroplastic (EC 1.14.19.-), 2 proteins
- Acyl-[acyl-carrier-protein] desaturase 7, chloroplastic (EC 1.14.19.-), 2 proteins
- Oleate-induced peroxisomal protein POX18, 2 proteins
- Palmitoyl-[acyl-carrier-protein] 4-desaturase 2, chloroplastic (EC 1.14.19.11, 1.14.19.2), 2 proteins: hexadecanoyl-[ACP] + 2 reduced [2Fe-2S]-[ferredoxin] + O2 + 2 H(+) = (4Z)-hexadecenoyl-[ACP] + 2 oxidized [2Fe-2S]-[ferredoxin] + 2 H2O; octadecanoyl-[ACP] + 2 reduced [2Fe-2S]-[ferredoxin] + O2 + 2 H(+) = (9Z)-octadecenoyl-[ACP] + 2 oxidized [2Fe-2S]-[ferredoxin] + 2 H2O
- Palmitoyl-[acyl-carrier-protein] 4-desaturase 3, chloroplastic (EC 1.14.19.11), 2 proteins: hexadecanoyl-[ACP] + 2 reduced [2Fe-2S]-[ferredoxin] + O2 + 2 H(+) = (4Z)-hexadecenoyl-[ACP] + 2 oxidized [2Fe-2S]-[ferredoxin] + 2 H2O
- Acyl-coenzyme A thioesterase 8 (EC 3.1.2.1, 3.1.2.11, 3.1.2.2, 3.1.2.3, 3.1.2.5, 3.1.2.27), 2 proteins: choloyl-CoA + H2O = cholate + CoA + H(+); chenodeoxycholoyl-CoA + H2O = chenodeoxycholate + CoA + H(+); acetyl-CoA + H2O = acetate + CoA + H(+); butanoyl-CoA + H2O = butanoate + CoA + H(+); 2-methylpropanoyl-CoA + H2O = 2-methylpropanoate + CoA + H(+); hexanoyl-CoA + H2O = hexanoate + CoA + H(+); octanoyl-CoA + H2O = octanoate + CoA + H(+); decanoyl-CoA + H2O = decanoate + CoA + H(+); dodecanoyl-CoA + H2O = dodecanoate + CoA + H(+); tetradecanoyl-CoA + H2O = tetradecanoate + CoA + H(+); hexadecanoyl-CoA + H2O = hexadecanoate + CoA + H(+); octadecanoyl-CoA + H2O = octadecanoate + CoA + H(+); malonyl-CoA + H2O = malonate + CoA + H(+); acetoacetyl-CoA + H2O = acetoacetate + CoA + H(+); propanoyl-CoA + H2O = propanoate + CoA + H(+); succinyl-CoA + H2O = succinate + CoA + H(+); glutaryl-CoA + H2O = glutarate + CoA + H(+); hexanedioyl-CoA + H2O = hexanedioate + CoA + H(+); octanedioyl-CoA + H2O = octanedioate + CoA + H(+); decanedioyl-CoA + H2O = decanedioate + CoA + H(+); dodecanedioyl-CoA + H2O = dodecanedioate + CoA + H(+); (9Z)-tetradecenoyl-CoA + H2O = (9Z)-tetradecenoate + CoA + H(+); (9Z)-hexadecenoyl-CoA + H2O = (9Z)-hexadecenoate + CoA + H(+); (9Z)-octadecenoyl-CoA + H2O = (9Z)-octadecenoate + CoA + H(+); (9Z,12Z)-octadecadienoyl-CoA + H2O = (9Z,12Z)-octadecadienoate + CoA + H(+); eicosanoyl-CoA + H2O = eicosanoate + CoA + H(+); (5Z,8Z,11Z,14Z)-eicosatetraenoyl-CoA + H2O = (5Z,8Z,11Z,14Z)-eicosatetraenoate + CoA + H(+); 4,8-dimethylnonanoyl-CoA + H2O = 4,8-dimethylnonanoate + CoA + H(+); 2,6-dimethylheptanoyl-CoA + H2O = 2,6-dimethylheptanoate + CoA + H(+); (3S)-3-hydroxy-3-methylglutaryl-CoA + H2O = 3-hydroxy-3-methylglutarate + CoA + H(+); 3alpha,7alpha,12alpha-trihydroxy-5beta-cholestan-26-oyl-CoA + H2O = 3alpha,7alpha,12alpha-trihydroxy-5beta-cholestan-26-oate + CoA + H(+); 2-methyloctadecanoyl-CoA + H2O = 2-methyloctadecanoate + CoA + H(+); prostaglandin F2alpha-CoA + H2O = prostaglandin F2alpha + CoA + H(+)
- Cytosolic phospholipase A2 delta (EC 3.1.1.4), 2 proteins: a 1,2-diacyl-sn-glycero-3-phosphocholine + H2O = a 1-acyl-sn-glycero-3-phosphocholine + a fatty acid + H(+); 1-hexadecanoyl-2-(5Z,8Z,11Z,14Z-eicosatetraenoyl)-sn-glycero-3-phosphocholine + H2O = 1-hexadecanoyl-sn-glycero-3-phosphocholine + (5Z,8Z,11Z,14Z)-eicosatetraenoate + H(+); 1-hexadecanoyl-2-(9Z,12Z-octadecadienoyl)-sn-glycero-3-phosphocholine + H2O = (9Z,12Z)-octadecadienoate + 1-hexadecanoyl-sn-glycero-3-phosphocholine + H(+); 1-hexadecanoyl-2-(9Z-octadecenoyl)-sn-glycero-3-phosphocholine + H2O = 1-hexadecanoyl-sn-glycero-3-phosphocholine + (9Z)-octadecenoate + H(+); 1-hexadecanoyl-2-(5Z,8Z,11Z,14Z-eicosatetraenoyl)-sn-glycero-3-phosphoethanolamine + H2O = 1-hexadecanoyl-sn-glycero-3-phosphoethanolamine + (5Z,8Z,11Z,14Z)-eicosatetraenoate + H(+); 1-hexadecanoyl-2-(9Z,12Z-octadecadienoyl)-sn-glycero-3-phosphoethanolamine + H2O = 1-hexadecanoyl-sn-glycero-3-phosphoethanolamine + (9Z,12Z)-octadecadienoate + H(+)
- Medium/long-chain-fatty-acid--[acyl-carrier-protein] ligase FadD10 (EC 6.2.1.20, 6.2.1.47), 2 proteins: a medium-chain fatty acid + holo-[ACP] + ATP = a medium-chain fatty acyl-[ACP] + AMP + diphosphate; a medium-chain fatty acid + ATP + H(+) = a medium-chain fatty acyl-AMP + diphosphate; a medium-chain fatty acyl-AMP + holo-[ACP] = a medium-chain fatty acyl-[ACP] + AMP + H(+); a long-chain fatty acid + holo-[ACP] + ATP = a long-chain fatty acyl-[ACP] + AMP + diphosphate; a long-chain fatty acid + ATP + H(+) = a long-chain fatty acyl-AMP + diphosphate; a long-chain fatty acyl-AMP + holo-[ACP] = a long-chain fatty acyl-[ACP] + AMP + H(+); a (2E)-enoyl fatty acid + holo-[ACP] + ATP = a (2E)-enoyl-[ACP] + AMP + diphosphate; a (2E)-enoyl fatty acid + ATP + H(+) = a (2E)-2-fatty-enoyl-AMP + diphosphate; a (2E)-2-fatty-enoyl-AMP + holo-[ACP] = a (2E)-enoyl-[ACP] + AMP + H(+); a (3R)-3-isocyanyl-fatty acid + holo-[ACP] + ATP = a (3R)-3-isocyanyl-fatty acyl-[ACP] + AMP + diphosphate; a (3R)-3-isocyanyl-fatty acid + ATP + H(+) = a (3R)-3-isocyanyl-fatty acyl-AMP + diphosphate; a (3R)-3-isocyanyl-fatty acyl-AMP + holo-[ACP] = a (3R)-3-isocyanyl-fatty acyl-[ACP] + AMP + H(+)
- Acyl-CoA hydrolase 2 (EC 3.1.2.20, 3.1.2.2), 1 protein: a fatty acyl-CoA + H2O = a fatty acid + CoA + H(+); dodecanoyl-CoA + H2O = dodecanoate + CoA + H(+); tetradecanoyl-CoA + H2O = tetradecanoate + CoA + H(+); octadecanoyl-CoA + H2O = octadecanoate + CoA + H(+); (9Z)-hexadecenoyl-CoA + H2O = (9Z)-hexadecenoate + CoA + H(+); (5Z,8Z,11Z,14Z)-eicosatetraenoyl-CoA + H2O = (5Z,8Z,11Z,14Z)-eicosatetraenoate + CoA + H(+); hexadecanoyl-CoA + H2O = hexadecanoate + CoA + H(+); (9Z)-octadecenoyl-CoA + H2O = (9Z)-octadecenoate + CoA + H(+); (9Z,12Z)-octadecadienoyl-CoA + H2O = (9Z,12Z)-octadecadienoate + CoA + H(+)
- Acyl-CoA hydrolase 1 (EC 3.1.2.20), 1 protein: a fatty acyl-CoA + H2O = a fatty acid + CoA + H(+)
- Stearoyl-[acyl-carrier-protein] 9-desaturase 7, chloroplastic (EC 1.14.19.2), 1 protein: octadecanoyl-[ACP] + 2 reduced [2Fe-2S]-[ferredoxin] + O2 + 2 H(+) = (9Z)-octadecenoyl-[ACP] + 2 oxidized [2Fe-2S]-[ferredoxin] + 2 H2O
- Fatty acid desaturase 4, chloroplastic (EC 1.14.19.43), 1 protein: a 1-acyl-2-hexadecanoyl-glycerolipid + 2 reduced [2Fe-2S]-[ferredoxin] + O2 + 2 H(+) = a 1-acyl-2-[(3E)-hexadec-3-enoyl]-glycerolipid + 2 oxidized [2Fe-2S]-[ferredoxin] + 2 H2O
- Fatty acid desaturase 4-like 1, chloroplastic (EC 1.14.19.-), 1 protein
- Fatty acid desaturase 4-like 2, chloroplastic (EC 1.14.19.-), 1 protein
- Peroxisomal (S)-2-hydroxyacid oxidase GLO4 (EC 1.1.3.15), 1 protein: a (2S)-2-hydroxycarboxylate + O2 = a 2-oxocarboxylate + H2O2; 2-hydroxydodecanoate + O2 = 2-oxododecanoate + H2O2; 2-hydroxyhexanoate + O2 = 2-oxohexanoate + H2O2; 2-hydroxyoctanoate + O2 = 2-oxooctanoate + H2O2; (S)-lactate + O2 = pyruvate + H2O2
- 3-ketoacyl-CoA thiolase 1, peroxisomal (EC 2.3.1.16), 1 protein: an acyl-CoA + acetyl-CoA = a 3-oxoacyl-CoA + CoA
- 3-ketoacyl-CoA thiolase 5, peroxisomal (EC 2.3.1.16), 1 protein: an acyl-CoA + acetyl-CoA = a 3-oxoacyl-CoA + CoA
- Long chain acyl-CoA synthetase 1 (EC 6.2.1.3), 1 protein: a long-chain fatty acid + ATP + CoA = a long-chain fatty acyl-CoA + AMP + diphosphate
- Long chain acyl-CoA synthetase 2 (EC 6.2.1.3), 1 protein: a long-chain fatty acid + ATP + CoA = a long-chain fatty acyl-CoA + AMP + diphosphate
- Long chain acyl-CoA synthetase 3 (EC 6.2.1.3), 1 protein: a long-chain fatty acid + ATP + CoA = a long-chain fatty acyl-CoA + AMP + diphosphate
- Long chain acyl-CoA synthetase 4 (EC 6.2.1.3), 1 protein: a long-chain fatty acid + ATP + CoA = a long-chain fatty acyl-CoA + AMP + diphosphate
- Long chain acyl-CoA synthetase 5 (EC 6.2.1.3), 1 protein: a long-chain fatty acid + ATP + CoA = a long-chain fatty acyl-CoA + AMP + diphosphate
- Long chain acyl-CoA synthetase 6, peroxisomal (EC 6.2.1.3), 1 protein: a long-chain fatty acid + ATP + CoA = a long-chain fatty acyl-CoA + AMP + diphosphate; tetradecanoate + ATP + CoA = tetradecanoyl-CoA + AMP + diphosphate; hexadecanoate + ATP + CoA = hexadecanoyl-CoA + AMP + diphosphate; (9Z)-octadecenoate + ATP + CoA = (9Z)-octadecenoyl-CoA + AMP + diphosphate; (9Z,12Z)-octadecadienoate + ATP + CoA = (9Z,12Z)-octadecadienoyl-CoA + AMP + diphosphate; (9Z,12Z,15Z)-octadecatrienoate + ATP + CoA = (9Z,12Z,15Z)-octadecatrienoyl-CoA + AMP + diphosphate
- Long chain acyl-CoA synthetase 7, peroxisomal (EC 6.2.1.3), 1 protein: a long-chain fatty acid + ATP + CoA = a long-chain fatty acyl-CoA + AMP + diphosphate; decanoate + ATP + CoA = decanoyl-CoA + AMP + diphosphate; dodecanoate + ATP + CoA = dodecanoyl-CoA + AMP + diphosphate; tetradecanoate + ATP + CoA = tetradecanoyl-CoA + AMP + diphosphate; hexadecanoate + ATP + CoA = hexadecanoyl-CoA + AMP + diphosphate; (9Z)-octadecenoate + ATP + CoA = (9Z)-octadecenoyl-CoA + AMP + diphosphate; (9Z,12Z)-octadecadienoate + ATP + CoA = (9Z,12Z)-octadecadienoyl-CoA + AMP + diphosphate; (9Z,12Z,15Z)-octadecatrienoate + ATP + CoA = (9Z,12Z,15Z)-octadecatrienoyl-CoA + AMP + diphosphate
- Long chain acyl-CoA synthetase 8 (EC 6.2.1.3), 1 protein: a long-chain fatty acid + ATP + CoA = a long-chain fatty acyl-CoA + AMP + diphosphate
- Long chain acyl-CoA synthetase 9, chloroplastic (EC 6.2.1.3), 1 protein: a long-chain fatty acid + ATP + CoA = a long-chain fatty acyl-CoA + AMP + diphosphate
- Phytanoyl-CoA dioxygenase (EC 1.14.11.18), 1 protein: phytanoyl-CoA + 2-oxoglutarate + O2 = 2-hydroxyphytanoyl-CoA + succinate + CO2
- 3-ketoacyl-CoA thiolase 2, peroxisomal (EC 2.3.1.16), 1 protein: an acyl-CoA + acetyl-CoA = a 3-oxoacyl-CoA + CoA
- Stearoyl-[acyl-carrier-protein] 9-desaturase 3, chloroplastic (EC 1.14.19.2), 1 protein: octadecanoyl-[ACP] + 2 reduced [2Fe-2S]-[ferredoxin] + O2 + 2 H(+) = (9Z)-octadecenoyl-[ACP] + 2 oxidized [2Fe-2S]-[ferredoxin] + 2 H2O
- Stearoyl-[acyl-carrier-protein] 9-desaturase 4, chloroplastic (EC 1.14.19.2), 1 protein: octadecanoyl-[ACP] + 2 reduced [2Fe-2S]-[ferredoxin] + O2 + 2 H(+) = (9Z)-octadecenoyl-[ACP] + 2 oxidized [2Fe-2S]-[ferredoxin] + 2 H2O
- Stearoyl-[acyl-carrier-protein] 9-desaturase 6, chloroplastic (EC 1.14.19.2), 1 protein: octadecanoyl-[ACP] + 2 reduced [2Fe-2S]-[ferredoxin] + O2 + 2 H(+) = (9Z)-octadecenoyl-[ACP] + 2 oxidized [2Fe-2S]-[ferredoxin] + 2 H2O
- Cytochrome P450 2C19 (EC 1.14.14.1, 1.14.14.53, 1.14.14.51, 1.14.14.52, 1.14.14.75), 1 protein: an organic molecule + reduced [NADPH--hemoprotein reductase] + O2 = an alcohol + oxidized [NADPH--hemoprotein reductase] + H2O + H(+); (5Z,8Z,11Z)-eicosatrienoate + reduced [NADPH--hemoprotein reductase] + O2 = 19-hydroxy-(5Z,8Z,11Z)-eicosatrienoate + oxidized [NADPH--hemoprotein reductase] + H2O + H(+); (5Z,8Z,11Z,14Z)-eicosatetraenoate + reduced [NADPH--hemoprotein reductase] + O2 = 19-hydroxy-(5Z,8Z,11Z,14Z)-eicosatetraenoate + oxidized [NADPH--hemoprotein reductase] + H2O + H(+); (5Z,8Z,11Z,14Z,17Z)-eicosapentaenoate + reduced [NADPH--hemoprotein reductase] + O2 = 19-hydroxy-(5Z,8Z,11Z,14Z,17Z)-eicosapentaenoate + oxidized [NADPH--hemoprotein reductase] + H2O + H(+); (4Z,7Z,10Z,13Z,16Z,19Z)-docosahexaenoate + reduced [NADPH--hemoprotein reductase] + O2 = 21-hydroxy-(4Z,7Z,10Z,13Z,16Z,19Z)-docosahexaenoate + oxidized [NADPH--hemoprotein reductase] + H2O + H(+); (5Z,8Z,11Z,14Z)-eicosatetraenoate + reduced [NADPH--hemoprotein reductase] + O2 = (8R,9S)-epoxy-(5Z,11Z,14Z)-eicosatrienoate + oxidized [NADPH--hemoprotein reductase] + H2O + H(+); (5Z,8Z,11Z,14Z)-eicosatetraenoate + reduced [NADPH--hemoprotein reductase] + O2 = (11R,12S)-epoxy-(5Z,8Z,14Z)-eicosatrienoate + oxidized [NADPH--hemoprotein reductase] + H2O + H(+); (5Z,8Z,11Z,14Z)-eicosatetraenoate + reduced [NADPH--hemoprotein reductase] + O2 = (11S,12R)-epoxy-(5Z,8Z,14Z)-eicosatrienoate + oxidized [NADPH--hemoprotein reductase] + H2O + H(+); (5Z,8Z,11Z,14Z)-eicosatetraenoate + reduced [NADPH--hemoprotein reductase] + O2 = (14R,15S)-epoxy-(5Z,8Z,11Z)-eicosatrienoate + oxidized [NADPH--hemoprotein reductase] + H2O + H(+); (5Z,8Z,11Z,14Z,17Z)-eicosapentaenoate + reduced [NADPH--hemoprotein reductase] + O2 = (17R,18S)-epoxy-(5Z,8Z,11Z,14Z)-eicosatetraenoate + oxidized [NADPH--hemoprotein reductase] + H2O + H(+); (4Z,7Z,10Z,13Z,16Z,19Z)-docosahexaenoate + reduced [NADPH--hemoprotein reductase] + O2 = (19R,20S)-epoxy-(4Z,7Z,10Z,13Z,16Z)-docosapentaenoate + oxidized [NADPH--hemoprotein reductase] + H2O + H(+); (4Z,7Z,10Z,13Z,16Z,19Z)-docosahexaenoate + reduced [NADPH--hemoprotein reductase] + O2 = (19S,20R)-epoxy-(4Z,7Z,10Z,13Z,16Z)-docosapentaenoate + oxidized [NADPH--hemoprotein reductase] + H2O + H(+); (4R)-limonene + reduced [NADPH--hemoprotein reductase] + O2 = (1R,5S)-carveol + oxidized [NADPH--hemoprotein reductase] + H2O + H(+); (4S)-limonene + reduced [NADPH--hemoprotein reductase] + O2 = (1S,5R)-carveol + oxidized [NADPH--hemoprotein reductase] + H2O + H(+); (4S)-limonene + reduced [NADPH--hemoprotein reductase] + O2 = (4S)-perillyl alcohol + oxidized [NADPH--hemoprotein reductase] + H2O + H(+); fenbendazole + reduced [NADPH--hemoprotein reductase] + O2 = 4'-hydroxyfenbendazole + oxidized [NADPH--hemoprotein reductase] + H2O + H(+)

Pathway: fatty acid metabolism (lipid metabolism). (part 1 of 2)
